Isopentenyl diphosphate biosynthesis via DXP pathway in Bacillus cytotoxicus (strain DSM 22905 / CIP 110041 / 391-98 / NVH 391-98)

Class: Isoprenoid biosynthesis

Sub-pathway: isopentenyl diphosphate from 1-deoxy-D-xylulose 5-phosphate
Step 2 of 6: 2-C-methyl-D-erythritol 4-phosphate cytidylyltransferase, gene ispD (Bcer98_0080), UniProt A7GJZ7, EC 2.7.7.60
  2-C-methyl-D-erythritol 4-phosphate + CTP + H(+) = 4-CDP-2-C-methyl-D-erythritol + diphosphate [RHEA:13429]
  Evidence for the pathway: by sequence model
Step 3 of 6: 4-diphosphocytidyl-2-C-methyl-D-erythritol kinase, gene ispE (Bcer98_0040), UniProt A7GJV7, EC 2.7.1.148
  4-CDP-2-C-methyl-D-erythritol + ATP = 4-CDP-2-C-methyl-D-erythritol 2-phosphate + ADP + H(+) [RHEA:18437]
  Evidence for the pathway: by sequence model
Step 4 of 6: 2-C-methyl-D-erythritol 2,4-cyclodiphosphate synthase, gene ispF (Bcer98_0081), UniProt A7GJZ8, EC 4.6.1.12
  4-CDP-2-C-methyl-D-erythritol 2-phosphate = 2-C-methyl-D-erythritol 2,4-cyclic diphosphate + CMP [RHEA:23864]
  Cofactors: a divalent metal cation
  Evidence for the pathway: by sequence model
Step 5 of 6: 4-hydroxy-3-methylbut-2-en-1-yl diphosphate synthase (flavodoxin), gene ispG (Bcer98_3006), UniProt A7GSX5, EC 1.17.7.3
  (2E)-4-hydroxy-3-methylbut-2-enyl diphosphate + oxidized [flavodoxin] + H2O + 2 H(+) = 2-C-methyl-D-erythritol 2,4-cyclic diphosphate + reduced [flavodoxin] [RHEA:43604]
  Cofactors: [4Fe-4S] cluster
  Evidence for the pathway: by sequence model
Step 6 of 6: 4-hydroxy-3-methylbut-2-enyl diphosphate reductase, gene ispH (Bcer98_3015), UniProt A7GSY4, EC 1.17.7.4
  isopentenyl diphosphate + 2 oxidized [2Fe-2S]-[ferredoxin] + H2O = (2E)-4-hydroxy-3-methylbut-2-enyl diphosphate + 2 reduced [2Fe-2S]-[ferredoxin] + 2 H(+) [RHEA:24488]
  dimethylallyl diphosphate + 2 oxidized [2Fe-2S]-[ferredoxin] + H2O = (2E)-4-hydroxy-3-methylbut-2-enyl diphosphate + 2 reduced [2Fe-2S]-[ferredoxin] + 2 H(+) [RHEA:24825]
  Cofactors: [4Fe-4S] cluster
  Function: Catalyzes the conversion of 1-hydroxy-2-methyl-2-(E)-butenyl 4-diphosphate (HMBPP) into a mixture of isopentenyl diphosphate (IPP) and dimethylallyl diphosphate (DMAPP). Acts in the terminal step of the DOXP/MEP pathway for isoprenoid precursor biosynthesis.
  Evidence for the pathway: by sequence model
